# Terpendole B <=> 13-Desoxyterpendole I
KEGG reaction R10571

## Equation
Terpendole B <=> 13-Desoxyterpendole I

## Compounds
* Terpendole B (C20528, C27H35NO3)
* 13-Desoxyterpendole I (C20542, C27H35NO4)

## Substrate-product pairs
* Terpendole B / 13-Desoxyterpendole I (RC00613)

## Pathways
* Indole diterpene alkaloid biosynthesis (map00403)
* Biosynthesis of secondary metabolites (map01110)
